ARAF
Type: protein
Organism: Homo sapiens
Identifier: P10398
Protein name: Serine/threonine-protein kinase A-Raf

Curated causal relations that act on it:
HRAS (GTPase HRas) up-regulates ARAF by binding.
  Evidence (PMID 21779497; Homo sapiens): The raf family of proteins (raf-1, a-raf, and b-raf) is serine/threonine kinases that bind to the effector region of ras-gtp, thus inducing translocation of the protein to the plasma membrane. Once there, raf proteins are activated and phosphorylated by different protein kinases.

KSR1 (Kinase suppressor of Ras 1) up-regulates the activity of ARAF by binding.
  Evidence (PMID 29433126; Homo sapiens, HEK-293 cell): In mammals, RAF family kinases include three catalytically competent enzymes (ARAF, BRAF and CRAF) and two pseudokinases (KSR1 and KSR2) that have been described as scaffolds owing to their apparent ability to bridge RAF isoforms and their substrate, mitogen-activated protein kinase kinase (MEK).Kinase suppressor of Ras (KSR) pseudokinases were also shown to dimerize with kinase-competent RAFs to stimulate catalysis allosterically.

KSR2 (Kinase suppressor of Ras 2) up-regulates the activity of ARAF by binding.
  Evidence (PMID 29433126; Homo sapiens, HEK-293 cell): In mammals, RAF family kinases include three catalytically competent enzymes (ARAF, BRAF and CRAF) and two pseudokinases (KSR1 and KSR2) that have been described as scaffolds owing to their apparent ability to bridge RAF isoforms and their substrate, mitogen-activated protein kinase kinase (MEK).Kinase suppressor of Ras (KSR) pseudokinases were also shown to dimerize with kinase-competent RAFs to stimulate catalysis allosterically.

NRAS (GTPase NRas) up-regulates ARAF by binding.
  Evidence (PMID 21779497; Homo sapiens): The raf family of proteins (raf-1, a-raf, and b-raf) is serine/threonine kinases that bind to the effector region of ras-gtp, thus inducing translocation of the protein to the plasma membrane. Once there, raf proteins are activated and phosphorylated by different protein kinases.

PAK1 (Serine/threonine-protein kinase PAK 1) up-regulates ARAF by phosphorylation at Ser299 (KNLGYRDsGYYWEVP).
  Evidence (PMID 15710605; Homo sapiens, melanoma cell): Phosphorylation of endogenous a-raf, b-raf and raf-1 on the homologous pak phosphorylation sites (serine 299, serine 445, or serine 338 respectively)we found that the phosphorylation of a-raf on serine 299 was also stimulated by egf, although the duration of phosphorylation on this site was much shorter than for raf-1. Thus, by analogy with raf-1, phosphorylation of this site may play an important role in the a-raf activation mechanism.

SRC (Proto-oncogene tyrosine-protein kinase Src) up-regulates ARAF by phosphorylation at Tyr301 (LGYRDSGyYWEVPPS).
  Evidence (PMID 9020159; Chlorocebus aethiops, COS cell): A-raf behaves like raf-1, being weakly activated by oncogenic ras more strongly activated by oncogenic src, and these signals synergize to give maximal activation. Activation of Raf-1 and A-Raf by Src requires tyrosine phosphorylation at residues 340 and 341 in Raf-1 and 301 and 302 in A-Raf.

SRC (Proto-oncogene tyrosine-protein kinase Src) up-regulates the activity of ARAF by phosphorylation at Tyr302 (GYRDSGYyWEVPPSE).
  Evidence (PMID 9020159; Chlorocebus aethiops): A-raf behaves like raf-1, being weakly activated by oncogenic ras more strongly activated by oncogenic src, and these signals synergize to give maximal activation

2-chloro-5-(2-phenyl-5-pyridin-4-yl-1H-imidazol-4-yl)phenol (chemical) down-regulates ARAF by chemical inhibition.
  Evidence (PMID 12970777; Homo sapiens): At drug concentrations around the reported ic(50) for the raf inhibitor l-779,450, it suppressed dna synthesis and induced apoptosis in hematopoietic fdc-p1 cells transformed to grow in response to either raf-1 or a-raf (fd/deltaraf-1:er and fd/deltaa-raf:er)